KIF5A gain-of-function mutation
KEGG variant 3798v2, Homo sapiens
Type: Gain of function
Gene: KIF5A  kinesin family member 5A

Variations
* mutations; OmimVar: 602821

Networks
* Cytoskeleton in neurons (nt06541)

Diseases
* Amyotrophic lateral sclerosis (ALS) (H00058)

References
* Baron DM et al. ALS-associated KIF5A mutations abolish autoinhibition resulting in a toxic gain of function. Cell Rep 39:110598 (2022) doi:10.1016/j.celrep.2022.110598
* Pant DC et al. ALS-linked KIF5A DeltaExon27 mutant causes neuronal toxicity through gain-of-function. EMBO Rep 23:e54234 (2022) doi:10.15252/embr.202154234
